Automatic matches of the figure's words to Homo sapiens gene names (unchecked): AKT1, MDM2, SIRT6
Automatic matches of the figure's words to Mus musculus gene names (unchecked): Akt1, Mdm2, Sirt6, Myc

Caption: Schematic representation showing that AKT1 interacts with and phosphorylates SIRT6 at Ser338. Phosphorylation at this residue increases the interaction between SIRT6 and MDM2 and enhances the degradation of SIRT6 through an MDM2-dependent ubiquitin proteasome pathway, contributing to tumorigenesis and trastuzumab resistance in breast cancer.
Paper: MDM2-mediated degradation of SIRT6 phosphorylated by AKT1 promotes tumorigenesis and trastuzumab resistance in breast cancer. Umadevi Thirumurthi, et al. Sci Signal. ;7(336):ra71-ra71. PMC4161976, F7
Pathway figure: MDM2-mediated degradation of SIRT6 phosphorylated by AKT1 promotes tumorigenesis and trastuzumab resistance in breast cancer
